A human disease entry

[Genes]
  (IDDPMGS) TCP1 (t-complex 1)
  (NEDSVH) CCT3 (chaperonin containing TCP1 subunit 3)

[Networks]
  Telomere length regulation (nt06510)

Name of this disease: Brain malformations and seizures by impaired function of TRiC
KEGG disease H02843
Category: Congenital malformation

Brain malformations and seizures by impaired function of TRiC is a novel group of disorders in the development of the central nervous system. They are caused by mutations in genes that encode subunits of TRiC. TRiC is a large barrel-shaped oligomeric complex that plays an essential role in protein folding.

[Subgroups]
  Intellectual developmental disorder with polymicrogyria and seizures (IDDPMGS)
  Neurodevelopmental disorder with speech or visual impairment and brain hypomyelination (NEDSVH)

[Classification]
  Human diseases in ICD-11 classification > 20 Developmental anomalies > LD90  Conditions with disorders of intellectual development as a relevant clinical feature
  Pathway-based classification of diseases > Replication, repair and transcription > nt06510  Telomere length regulation

[Cross-references]
  ICD-11: LD90.Y
  OMIM: 621021 621034

[References]
  Kraft F et al. Brain malformations and seizures by impaired chaperonin function of TRiC. Science 386:516-525 (2024) doi:10.1126/science.adp8721
